(-)-Epicatechin
KEGG compound C09727

## Properties
Formula: C15H14O6
Exact mass: 290.0790
Mol weight: 290.27

## Reactions
(-)-Epicatechin + 2 NADP+ <=> Cyanidin + 2 NADPH + H+ (R06542, EC 1.3.1.77)

## Pathways
Flavonoid biosynthesis (map00941)
Biosynthesis of phenylpropanoids (map01061)
Metabolic pathways (map01100)
Biosynthesis of secondary metabolites (map01110)

## Classification
Lipids > PK  Polyketides > PK12 Flavonoids > PK1202 Flavans, Flavanols and Leucoanthocyanidins
Phytochemical compounds > Flavonoids > Flavonoids > Flavan 3-ols
Dietary phytochemicals [br08012.html] > Flavonoids

## Cross-references
CAS: 490-46-0
PubChem: 11915
ChEBI: 90
LIPIDMAPS: LMPK12020003
KNApSAcK: C00000956
PDB-CCD: 28E[PDBj]
J-GLOBAL: J21.603H
